A lipid-related gene of Macaca mulatta (LIPID MAPS Proteome Database).

Similarity: Belongs to the G-protein coupled receptor 1 family.
KEGG pathways: Neuroactive ligand-receptor interaction; PI3K-Akt signaling pathway; Rap1 signaling pathway
GO function: lysophosphatidic acid receptor activity (IEA)
GO process: activation of MAPK activity (IEA); bleb assembly (IEA); positive regulation of collateral sprouting (IEA)
GO component: axon (IEA); integral component of membrane (IEA)
Domains: G protein-coupled receptor, rhodopsin-like; GPCR, rhodopsin-like, 7TM; Lysophosphatidic acid receptor; Lysophosphatidic acid receptor EDG-7

Name of this entry: LPAR3, lysophosphatidic acid receptor 3 (Macaca mulatta).